Possible Homo sapiens genes, matched automatically to the figure's text: SHH, FGF4, SPRY2, FGF10, FGF3

Caption: Model of revitalization of a diastemal bud. A drawing of a posterior diastemal bud (R2) at ED 13.5 with a signaling center (gray) at its tip (compare with ). Growth inhibitors (e.g. BMP) and growth activators (e.g. SHH, Wnt10, FGF3, FGF4, FGF10, EDA) are distinguished by colors, as in legend (compare with ). We propose that FGF signaling from the mesenchyme can induce expression of FGF4, SHH and EDA, perhaps by the stimulation of the Wnt/LEF1 pathway, and SPRY2 can antagonize this cascade. In wild-type diastemal buds, Spry2 is expressed, the growth-activation pathway is blocked and bud growth is stopped by a relative prevalence of growth inhibitors. The mitotic index is decreased and apoptosis occurs in the epithelium (crosses). In Spry2 mutants, development of the rudimentary bud is not arrested. In contrast to WT embryos, apoptosis is decreased in the rudimentary bud, whereas its mitotic index is as high as in the molar region. Determination of the extent of the contribution of the R2 rudiment to the supernumerary tooth will require future studies. This model is based on findings reported in this study and on previously reported studies (; , ; ; ; ; ; ; ). ED, embryonic day; BMP, bone morphogenetic protein; FGF, fibroblast growth factor; SHH, Sonic hedgehog; EDA, ectodysplasin; SPRY, sprouty; LEF, lymphoid enhancer binding factor.
Paper: Revitalization of a Diastemal Tooth Primordium in Spry2 Null Mice Results From Increased Proliferation and Decreased Apoptosis. Renata Peterkova, et al. J Exp Zool B Mol Dev Evol. ;312B(4):292-308. PMC2880865, F8
Pathway figure: Revitalization of a diastemal bud
